EC 1.3.99.4: 3-oxosteroid 1-dehydrogenase (BRENDA) (part 4 of 5)

Protein in Rhodococcus ruber: kstD3 (C6GCU2), kstD2 (I0B6I6), kstD1 (I0B6J0) (kstD3 (C6GCU2): isoform KstD3; kstD2 (I0B6I6): isoform KstD2; kstD1 (I0B6J0): isoform KstD1) [Guevara 2017]; kstD3 (C6GCU2), kstD2 (I0B6I6), kstD1 (I0B6J0) (kstD3 (C6GCU2): three KstD isozymes; kstD2 (I0B6I6): three KstD isozymes; kstD1 (I0B6J0): three KstD isozymes) [Kreit 2019]
Natural substrates and products in Rhodococcus ruber: 4-androstene-3,17-dione + acceptor -> 1,4-androstadiene-3,17-dione + reduced acceptor [Kreit 2019]; a 3-oxosteroid + acceptor -> a 3-oxo-delta1-steroid + reduced acceptor [Kreit 2019]
Substrates and products in Rhodococcus ruber: (5alpha,17beta)-17-hydroxyandrostan-3-one + 2,6-dichlorophenol-indophenol -> ? + reduced 2,6-dichlorophenol-indophenol [Guevara 2017]; 19-hydroxy-4-androstene-3,17-dione + 2,6-dichlorophenol-indophenol -> 19-hydroxy-androst-1,4-diene-3,17-dione + reduced 2,6-dichlorophenol-indophenol [Guevara 2017]; 4-androstene-3,17-dione + 2,6-dichlorophenol-indophenol -> 1,4-androstadiene-3,17-dione + reduced 2,6-dichlorophenol-indophenol [Guevara 2017]; 4-pregnen-3-one-20beta-carboxylic acid + 2,6-dichlorophenol-indophenol -> pregna-1,4-dien-3-one-20beta-carboxylic acid + reduced 2,6-dichlorophenol-indophenol [Guevara 2017]; 9alpha-hydroxy-4-androstene-3,17-dione + 2,6-dichlorophenol-indophenol -> 9alpha-hydroxyandrost-1,4-diene-3,17-dione + reduced 2,6-dichlorophenol-indophenol [Guevara 2017]; corticosterone + 2,6-dichlorophenol-indophenol -> 1,4-pregnene-17alpha,21-diol-3,20-dione + reduced 2,6-dichlorophenol-indophenol [Guevara 2017]; deoxycorticosterone + 2,6-dichlorophenol-indophenol -> 1,4-pregnadiene-21-ol-3,20-dione + reduced 2,6-dichlorophenol-indophenol [Guevara 2017]; deoxycorticosterone + 2,6-dichlorophenol-indophenol -> 1,4-pregnene-21-ol-3,20-dione + reduced 2,6-dichlorophenol-indophenol [Guevara 2017]; progesterone + 2,6-dichlorophenol-indophenol -> pregna-1,4-diene-3,20-dione + reduced 2,6-dichlorophenol-indophenol [Guevara 2017]; testosterone + 2,6-dichlorophenol-indophenol -> 17beta-hydroxyandrost-1,4-diene-3-one + reduced 2,6-dichlorophenol-indophenol [Guevara 2017]; testosterone + 2,6-dichlorophenol-indophenol -> ? + reduced 2,6-dichlorophenol-indophenol [Guevara 2017]
KM in Rhodococcus ruber: 0.0216 mM for deoxycorticosterone (pH 7.0, 30°C) [Guevara 2017]; 0.0221 mM for 9alpha-hydroxy-4-androstene-3,17-dione (pH 7.0, 30°C) [Guevara 2017]; 0.0246 mM for (5alpha,17beta)-17-hydroxyandrostan-3-one (pH 7.0, 30°C) [Guevara 2017]; 0.0271 mM for progesterone (pH 7.0, 30°C) [Guevara 2017]; 0.0288 mM for testosterone (pH 7.0, 30°C) [Guevara 2017]; 0.0338 mM for progesterone (pH 7.0, 30°C) [Guevara 2017]; 0.0342 mM for 4-androstene-3,17-dione (pH 7.0, 30°C) [Guevara 2017]; 0.0382 mM for 4-pregnen-3-one-20beta-carboxylic acid (pH 7.0, 30°C) [Guevara 2017]; 0.0401 mM for 4-androstene-3,17-dione (pH 7.0, 30°C) [Guevara 2017]; 0.0425 mM for deoxycorticosterone (pH 7.0, 30°C) [Guevara 2017]; 0.0436 mM for progesterone (pH 7.0, 30°C) [Guevara 2017]; 0.0761 mM for 4-pregnen-3-one-20beta-carboxylic acid (pH 7.0, 30°C) [Guevara 2017]; 0.1079 mM for testosterone (pH 7.0, 30°C) [Guevara 2017]; 0.1113 mM for deoxycorticosterone (pH 7.0, 30°C) [Guevara 2017]; 0.1619 mM for corticosterone (pH 7.0, 30°C) [Guevara 2017]; 0.1811 mM for testosterone (pH 7.0, 30°C) [Guevara 2017]; 0.3474 mM for 19-hydroxy-4-androstene-3,17-dione (pH 7.0, 30°C) [Guevara 2017]; 0.3688 mM for 19-hydroxy-4-androstene-3,17-dione (pH 7.0, 30°C) [Guevara 2017]; 0.3743 mM for corticosterone (pH 7.0, 30°C) [Guevara 2017]; 0.5432 mM for 9alpha-hydroxy-4-androstene-3,17-dione (pH 7.0, 30°C) [Guevara 2017]
Function in Rhodococcus ruber: evolution (the genome of Rhodocccus ruber Chol-4 contains three genes that encode for 3-ketosteroid DELTA1-dehydrogenases: KstD1, KstD2 and KstD3. Their gene nucleotide sequences are similar to reciprocal homologues in other rhodococci. Physiological studies on strain Cho-4 and its kstD-deleted mutants demonstrate that the three dehydrogenases are involved in the catabolism of cholesterol at different degrees depending on catabolic intermediates. These KstDs are distinguished by their substrate profiles comprising C-19 and C-22 3-ketosteroids. Particularly, KstD3 has a preference for 5alpha-3-oxosteroids) [Kreit 2019]; physiological function (aerobic degradation of the sterol tetracyclic nucleus by microorganisms comprises the catabolism of A/B-rings, followed by that of C/D-rings. B-ring rupture at the C9,10-position is a key step involving 3-ketosteroid DELTA1-dehydrogenase (KstD) and 3-ketosteroid 9alpha-hydroxylase (KstH). Their activities lead to the aromatization of C4,5-en-containing A-ring causing the rupture of B-ring. C4,5alpha-hydrogenated 3-ketosteroid can be produced by the growing microorganism containing a 5alpha-reductase. In this case, the microorganism synthesizes, in addition to KstD and KstH, a 3-ketosteroid DELTA4-(5alpha)-dehydrogenase (Kst4D) in order to produce the A-ring aromatization, and consequently B-ring rupture. KstD and Kst4D are FAD-dependent oxidoreductases. KstH is composed of a reductase and a monooxygenase. This last component is the catalytic unit, it contains a Rieske-[2Fe-2S] center with a non-heme mononuclear iron in the active site. The characterized KstDs are active on 3-ketosteroids containing a short C17-chain or devoid of this chain. C-4,5-hydrogenated 3-ketosteroids are substrates, only if they are of the 5alpha-configuration) [Kreit 2019]
Subunits in Rhodococcus ruber: x * 54800,SDS-PAGE [Guevara 2017]; x * 60800,SDS-PAGE [Guevara 2017]; x * 61800,SDS-PAGE [Guevara 2017]
Names used in Rhodococcus ruber: KSTD1 [Guevara 2017, Kreit 2019]; KSTD2 [Guevara 2017, Kreit 2019]; KSTD3 [Guevara 2017, Kreit 2019]; 3-ketosteroid delta1-dehydrogenase [Kreit 2019]; KstD [Kreit 2019]

Protein in Rhodococcus erythropolis SQ1: kstD2 (Q8RLT5) [van der Geize 2002]; kstD3 (A9QAE5), kstD2 (Q8RLT5), kstD1 (Q9RA02) (kstD3 (A9QAE5): isozyme KSTD3; kstD2 (Q8RLT5): isozyme KSTD2; kstD1 (Q9RA02): isozyme KSTD1) [Knol 2008]; kstD1 (Q9RA02) (three 3-ketosteroid DELTA1-dehydrogenase isoenzymes, gene kstD1 encodes isozyme DELTA1-KSTD1) [Rohman 2012]; kstD1 (Q9RA02) [Rohman 2013]; kstD1 (Q9RA02) (3 KstD isozymes) [Kreit 2019]
Natural substrates and products in Rhodococcus erythropolis SQ1: 4-androstene-3,17-dione + acceptor -> 1,4-androstadiene-3,17-dione + reduced acceptor (involved in steroid catabolism) [van der Geize 2002]; 9alpha-hydroxy-4-androstene-3,17-dione + acceptor -> 9alpha-hydroxy-1,4-androstadiene 3,17-dione + reduced acceptor (involved in steroid catabolism) [van der Geize 2002]; 4-androstene-3,17-dione + FAD -> 1,4-androstadiene-3,17-dione + FADH2 [Rohman 2012]; 4-androstene-3,17-dione + acceptor -> 1,4-androstadiene-3,17-dione + reduced acceptor [Kreit 2019]; a 3-oxosteroid + acceptor -> a 3-oxo-delta1-steroid + reduced acceptor [Kreit 2019]
Substrates and products in Rhodococcus erythropolis SQ1: 4-androstene-3,17-dione + acceptor -> 1,4-androstadiene-3,17-dione + reduced acceptor (acceptor: phenazine methosulfate/2,6-dichlorophenolindophenol system. The enzyme does not show any activity in presence of nitro blue tetrazolium) [van der Geize 2002]; 9alpha-hydroxy-4-androstene-3,17-dione + acceptor -> 9alpha-hydroxy-1,4-androstadiene 3,17-dione + reduced acceptor (acceptor: phenazine methosulfate/2,6-dichlorophenolindophenol system. The enzyme does not show any activity in presence of nitro blue tetrazolium) [van der Geize 2002]; 11beta-cortisol + 2,6-dichlorophenol-indophenol -> (11beta)-11,17,21-trihydroxypregna-1,4-diene-3,20-dione + reduced 2,6-dichlorophenol-indophenol [Knol 2008]; 23,24-bis-nor-5alpha-cholestan-3-one acid + 2,6-dichlorophenol-indophenol -> ? [Knol 2008]; 4-androstene-3,17-dione + 2,6-dichlorophenol-indophenol -> 1,4-androstene-3,17-dione + reduced 2,6-dichlorophenol-indophenol [Knol 2008]; 4-pregnene-3,20-dione + acceptor -> 1,4-pregnene-3,20 dione + reduced acceptor [Knol 2008]; 5alpha-androstan-3-one-17beta-ol + 2,6-dichlorophenol-indophenol -> (5alpha,17beta)-17-hydroxyandrost-1-en-3-one + reduced 2,6-dichlorophenol-indophenol (KSTD3 shows highest activity on 5alpha-androstan-3-one-17beta-ol which is also known as 17beta-hydroxy-5alpha-androstane-3-one) [Knol 2008]; 5alpha-androstan-3-one-17beta-ol + 2,6-dichlorophenol-indophenol -> (5alpha,17beta)-17-hydroxyandrost-1-en-3-one + reduced 2,6-dichlorophenol-indophenol [Knol 2008]; 5alpha-androstane-3,17-dione + 2,6-dichlorophenol-indophenol -> 5beta-androst-1-en-3,17-dione + reduced 2,6-dichlorophenol-indophenol (KSTD3 shows highest activity with 5alpha-androstane-3,17-dione) [Knol 2008]; 5alpha-pregnane-3,20-dione + 2,6-dichlorophenol-indophenol -> 5alpha-pregn-1-en-3,20-dione + reduced 2,6-dichlorophenol-indophenol [Knol 2008]; 4-androstene-3,17-dione, 9alpha-hydroxy-4-androstene-3,17-dione, 11beta-cortisol, 23,24-bis-nor-5alpha-cholestan-3-one acid, 5beta-androstane-3,17-dione, 1-(5alpha)-androstene-3,17-dione, 11alpha-hydroxy-4-norandrostene-3,17-dione, 1,4-androstadiene-3,17-dione, dehydroisoandrosterone, 4-cholesten-3-one, 5alpha-cholestan-3-one, and 5alpha-androstan-3beta-ol,17-one are no substrates [Knol 2008]; 5beta-androstane-3,17-dione, [1-(5alpha)-androstene-3,17-dione], 11alpha-hydroxy-4-norandrostene-3,17-dione, 1,4-androstadiene-3,17-dione, dehydroisoandrosterone, 4-cholesten-3-one, 5alpha-cholestan-3-one, and 5alpha-androstan-3beta-ol,17-one are no substrates [Knol 2008]
Substrates and products in Rhodococcus erythropolis SQ1: 5beta-androstane-3,17-dione, 1-(5alpha)-androstene-3,17-dione, 11alpha-hydroxy-4-norandrostene-3,17-dione, 1,4-androstadiene-3,17-dione, dehydroisoandrosterone, 4-cholesten-3-one, 5alpha-cholestan-3-one, and 5alpha-androstan-3beta-ol,17-one are no substrates [Knol 2008]; 4-androstene-3,17-dione + 2,6-dichlorophenol-indophenol -> 1,4-androstadiene-3,17-dione + reduced 2,6-dichlorophenol-indophenol [Rohman 2013]; 9alpha-hydroxy-4-androstene-3,17-dione + 2,6-dichlorophenol-indophenol -> 9alpha-hydroxy-androst-1,4-diene-3,17-dione + reduced 2,6-dichlorophenol-indophenol [Rohman 2013]; in catalytic mechanism Tyr487 and Gly491 work in tandem to promote keto-enol tautomerization and increase the acidity of the C2 hydrogen atoms of the substrate. With assistance of Tyr119, the general base Tyr318 abstracts the axialbeta-hydrogen from C2 as a proton, whereas the FAD accepts the axial alpha-hydrogen from the C1 atom of the substrate as a hydride ion [Rohman 2013]

Protein in Mycobacterium tuberculosis: studied in [Brzostek 2005, Knol 2008]; gene kstD [Brzezinska 2013]; kstD (P71864) (a single enzyme) [Kreit 2019]
Natural substrates and products in Mycobacterium tuberculosis: 4-androstene-3,17-dione + acceptor -> 1,4-androstadiene-3,17-dione + reduced acceptor [Kreit 2019]; a 3-oxosteroid + acceptor -> a 3-oxo-delta1-steroid + reduced acceptor [Kreit 2019]
Substrates and products in Mycobacterium tuberculosis: 5alpha-androstan-3-one-17beta-ol + 2,6-dichlorophenol-indophenol -> (5alpha,17beta)-17-hydroxyandrost-1-en-3-one + reduced 2,6-dichlorophenol-indophenol (KSTD3 shows highest activity on 5alpha-testosterone which is also known as 17beta-hydroxy-5alpha-androstane-3-one) [Knol 2008]; 5alpha-androstane-3,17-dione + 2,6-dichlorophenol-indophenol -> 5beta-androst-1-en-3,17-dione + reduced 2,6-dichlorophenol-indophenol (KSTD3 shows highest activity with 5alpha-androstane-3,17-dione) [Knol 2008]; 4-androstene-3,17-dione, 9alpha-hydroxy-4-androstene-3,17-dione, 11beta-cortisol, 23,24-bisnor-5alpha-cholestan-3-one acid, 5beta-androstane-3,17-dione, [1-(5alpha)-androstene-3,17-dione], 11alpha-hydroxy-4-norandrostene-3,17-dione, 1,4-androstadiene-3,17-dione, dehydroisoandrosterone, 5alpha-pregnane-3,20-dione, 4-cholesten-3-one, 5alpha-cholestan-3-one, and 5alpha-androstan-3beta-ol, 17-one are no substrates [Knol 2008]; progesterone + 2,6-dichlorophenol-indophenol -> pregna-1,4-diene-3,20-dione + reduced 2,6-dichlorophenol-indophenol [Knol 2008]
KM in Mycobacterium tuberculosis: 0.033 mM for 5alpha-androstane-3,17-dione (apparent value, in 50 mM Tris (pH 7.4), at 30°C) [Knol 2008]; 0.065 mM for progesterone (apparent value, in 50 mM Tris (pH 7.4), at 30°C) [Knol 2008]; 0.166 mM for 5alpha-androstan-3-one-17beta-ol (apparent value, in 50 mM Tris (pH 7.4), at 30°C) [Knol 2008]
Function in Mycobacterium tuberculosis: malfunction (an enzyme-deficient mutant strain is unable to use cholesterol as a source of carbon and energy and has a limited ability to multiply. The mutant is unable to inhibit the NO and reactive oxygen species production induced through Toll-like receptor 2 signaling in infected resting macrophages, phenotpe, overview) [Brzezinska 2013]; physiological function (aerobic degradation of the sterol tetracyclic nucleus by microorganisms comprises the catabolism of A/B-rings, followed by that of C/D-rings. B-ring rupture at the C9,10-position is a key step involving 3-ketosteroid DELTA1-dehydrogenase (KstD) and 3-ketosteroid 9alpha-hydroxylase (KstH). Their activities lead to the aromatization of C4,5-en-containing A-ring causing the rupture of B-ring. C4,5alpha-hydrogenated 3-ketosteroid can be produced by the growing microorganism containing a 5alpha-reductase. In this case, the microorganism synthesizes, in addition to KstD and KstH, a 3-ketosteroid DELTA4-(5alpha)-dehydrogenase (Kst4D) in order to produce the A-ring aromatization, and consequently B-ring rupture. KstD and Kst4D are FAD-dependent oxidoreductases. KstH is composed of a reductase and a monooxygenase. This last component is the catalytic unit, it contains a Rieske-[2Fe-2S] center with a non-heme mononuclear iron in the active site. The characterized KstDs are active on 3-ketosteroids containing a short C17-chain or devoid of this chain. C-4,5-hydrogenated 3-ketosteroids are substrates, only if they are of the 5alpha-configuration) [Kreit 2019]
Expression in Mycobacterium tuberculosis: construction of a mutant Mtb H37Rv strain containing an inactivated kstD gene, DELTAkstD, which encodes 3-ketosteroid 1(2)-dehydrogenase by homologous recombination-based gene-replacement technique. Replication of mutant Mycobacterium tuberculosis is attenuated in resting human macrophages compared to the wild-type or complemented strains. The mutant is unable to inhibit the NO and reactive oxygen species production induced through Toll-like receptor 2 signaling in infected resting macrophages. But mutant and wild-type Mycobacterium tuberculosis behave similarly in macrophages activated with IFN-gamma before and during infection. The mutant is unable to use cholesterol as a source of carbon and energy and has a limited ability to multiply [Brzezinska 2013]
Cloning in Mycobacterium tuberculosis: under control of the Phsp promoter and introduced into mutant cells of Mycobacterium smegmatis [Brzostek 2005]
Application in Mycobacterium tuberculosis: the two putative Mycobacterium tuberculosis KsdDs, MT3641 and MT0809, complement the Mycobacterium smegmatis deltaksdD-1 deltaksdD-2 double mutant [Brzostek 2005]
Names used in Mycobacterium tuberculosis: 3-ketosteroid delta1-dehydrogenase [Brzostek 2005, Kreit 2019]; KsdD [Brzostek 2005]; 3-keto-5alpha-steroid DELTA(1)-dehydrogenase [Knol 2008]; 4-ene-3-oxosteroid: (acceptor)-1-ene-oxoreductase [Knol 2008]; KSTD3 orthologue [Knol 2008]; Rv3537 [Knol 2008, Kreit 2019]; 3-ketosteroid 1(2)-dehydrogenase [Brzezinska 2013]; KstD [Brzezinska 2013, Kreit 2019]

Protein in Comamonas testosteroni: studied in [Levy 1959]; Q06401 [Horinouchi 2003]
Natural substrates and products in Comamonas testosteroni: enzyme works in an early step of steroid degradation [Horinouchi 2003]
Substrates and products in Comamonas testosteroni: 11alpha-hydroxy-testosterone + acceptor -> 11alpha,17beta-dihydroxyandrost-1,4-diene-3-one + reduced acceptor [Levy 1959]; 11beta-hydroxy-4-androstene-3,17-dione + acceptor -> 11beta-hydroxy-1,4-androstene-3,17-dione + reduced acceptor [Levy 1959]; 17alpha-hydroxy-progesterone + acceptor -> 1,4-pregnene-17alpha-ol-3,20-dione + reduced acceptor (4-pregnene-17alpha-ol-3,20-dione) [Levy 1959]; 17alpha-methyltestosterone + acceptor -> 17alpha-methylandrost-1,4-diene-3-one + reduced acceptor [Levy 1959]; 4-androstene-3,17-dione + acceptor => 1,4-androstene-3,17-dione + reduced acceptor [Levy 1959]; 4-pregnene-3,20-dione + acceptor -> 1,4-pregnene-3,20 dione + reduced acceptor [Levy 1959]; deoxycorticosterone + acceptor -> 1,4-pregnene-21-ol-3,20-dione + reduced acceptor (4-pregnene-21-ol-3,20-dione) [Levy 1959]; acceptor: phenazine methosulfate [Levy 1959]; testosterone + acceptor -> 17beta-hydroxyandrost-1,4-diene-3-one + reduced acceptor [Levy 1959]
Inhibitors (-) in Comamonas testosteroni: CuSO4 [Levy 1959]; estrone (slight) [Levy 1959]; HgCl2 [Levy 1959]; MnSO4 [Levy 1959]; o-Iodosobenzoate [Levy 1959]; p-chloromercuribenzoate [Levy 1959]; p-chloromercuriphenylsulfonate [Levy 1959]; ZnSO4 [Levy 1959]
Localisation in Comamonas testosteroni: particle-bound (associated with fine particulate structures) [Levy 1959]
pH optimum in Comamonas testosteroni: 9.5 [Levy 1959]
Temperature optimum in Comamonas testosteroni: 25 °C (assay at) [Levy 1959]

Protein in Aspergillus fumigatus: gene kstDF [Chen 2012]
Natural substrates and products in Aspergillus fumigatus: 4-androstene-3,17-dione + FAD <=> 1,4-androstadiene-3,17-dione + FADH2 [Chen 2012]
Cofactors in Aspergillus fumigatus: FAD [Chen 2012]; FADH2 [Chen 2012]
Function in Aspergillus fumigatus: physiological function (the enzyme functions in the conversion of 4-ene-3-oxosteroid to 1,4-diene-3-oxosteroid by trans-axial elimination of the Cl and C2 hydrogens, it is active in DELTA1-dehydrogenation in fusidane antibiotic biosynthesis, an important transformations in the synthesis of steroid hormones) [Chen 2012]
Localisation in Aspergillus fumigatus: cytoplasm [Chen 2012]
Subunits in Aspergillus fumigatus: x * 64370, sequence calculation [Chen 2012]
Molecular weight in Aspergillus fumigatus: 64370 Da (x * 64370, sequence calculation) [Chen 2012]
pH optimum in Aspergillus fumigatus: 7 (assay at) [Chen 2012]
Temperature optimum in Aspergillus fumigatus: 30 °C (assay at) [Chen 2012]
pI in Aspergillus fumigatus: 7.81 (sequence calculation) [Chen 2012]
Cloning in Aspergillus fumigatus: gene kstDF, DNA and amino acid sequence determination, analysis, and comparison, expression in Escherichia coli strain BL21(lambdaDE3) and in Pichia pastoris strains KM71 and GS115 cytoplasm, both intracellularly and extracelluarly, the latter is inactive, method optimization [Chen 2012]
Purification in Aspergillus fumigatus: recombinant enzyme from Pichia pastoris GS115 by hydrophobic interaction chromatography, recombinant His-tagged enzyme from Escherichia coli strain BL21(lambdaDE3) by nickel affinity chromatography [Chen 2012]
Application in Aspergillus fumigatus: synthesis (kstDF is a promising enzyme in steroid DELTA1-dehydrogenation and steroid reduction that is propitious to construct genetically engineered steroid-transforming recombinants by heterologous overexpression) [Chen 2012]
Names used in Aspergillus fumigatus: 3-ketosteroid-DELTA1-dehydrogenase [Chen 2012]; 4-ene-3-oxosteroid:(acceptor)l-ene-oxidoreductase [Chen 2012]; KstDF [Chen 2012]

Protein in Pseudomonas fluorescens: studied in [Adham 2003]
Substrates and products in Pseudomonas fluorescens: cortisol + acceptor -> prednisolone + reduced acceptor (optimal concentration is 0.1 mg/ml, increase of concentration to 1 mg/ml reduces prednisolone yield) [Adham 2003]
Metals and ions in Pseudomonas fluorescens: Ca2+ (stimulates production of prednisolone, optimal activity in presence of 0.4 g/L) [Adham 2003]; FeCl3 (optimal concentration 0.06 g/l, 1.2-1.3fold increase of activity) [Adham 2003]; K+ (stimulates production of prednisolone, optimal activity in presence of 0.4 g/L) [Adham 2003]; Mg2+ (stimulates production of prednisolone, optimal activity in presence of 0.4 g/L) [Adham 2003]; MnSO4 (optimal concentration 0.06 g/l, 1.2-1.3fold increase of activity) [Adham 2003]; Na+ (stimulates production of prednisolone, optimal activity in presence of 0.6 g/L) [Adham 2003]
Activators (+) in Pseudomonas fluorescens: EDTA (enhances activity 1.3fold) [Adham 2003]
Inhibitors (-) in Pseudomonas fluorescens: cortisol (optimal concentration is 0.1 mg/ml, increase of concentration to 1 mg/ml reduces prednisolone yield) [Adham 2003]; GSH [Adham 2003]; NADH [Adham 2003]; Sodium acetate (inhibits reaction with cortisol) [Adham 2003]; sodium oxalate (inhibits reaction with cortisol) [Adham 2003]

Protein in Gordonia neofelifaecis: five KstD isozymes [Kreit 2019]
Natural substrates and products in Gordonia neofelifaecis: 4-androstene-3,17-dione + acceptor -> 1,4-androstadiene-3,17-dione + reduced acceptor [Kreit 2019]; a 3-oxosteroid + acceptor -> a 3-oxo-delta1-steroid + reduced acceptor [Kreit 2019]
Substrates and products in Gordonia neofelifaecis: , 4,9(11)-androstadiene-3,17-dione + acceptor -> ? + reduced acceptor [Kreit 2019]; 16alpha,17alpha-epoxyprogesterone + acceptor -> ? + reduced acceptor [Kreit 2019]; KstD3 is active on a broad spectrum of substrates, comprising AD, progesterone, 4,9(11)-androstadiene-3,17-dione and 16alpha,17alpha-epoxyprogesterone. As usually the case with KstDs, the recombinant dehydrogenase is active neither with 3beta-/3alpha-hydroxysteroid nor with 3-ketosteroid containing a bulky C17-side chain, like 4-cholestene-3-one [Kreit 2019]; progesterone + acceptor -> ? + reduced acceptor [Kreit 2019]
Function in Gordonia neofelifaecis: physiological function (aerobic degradation of the sterol tetracyclic nucleus by microorganisms comprises the catabolism of A/B-rings, followed by that of C/D-rings. B-ring rupture at the C9,10-position is a key step involving 3-ketosteroid DELTA1-dehydrogenase (KstD) and 3-ketosteroid 9alpha-hydroxylase (KstH). Their activities lead to the aromatization of C4,5-en-containing A-ring causing the rupture of B-ring. C4,5alpha-hydrogenated 3-ketosteroid can be produced by the growing microorganism containing a 5alpha-reductase. In this case, the microorganism synthesizes, in addition to KstD and KstH, a 3-ketosteroid DELTA4-(5alpha)-dehydrogenase (Kst4D) in order to produce the A-ring aromatization, and consequently B-ring rupture. KstD and Kst4D are FAD-dependent oxidoreductases. KstH is composed of a reductase and a monooxygenase. This last component is the catalytic unit, it contains a Rieske-[2Fe-2S] center with a non-heme mononuclear iron in the active site. The characterized KstDs are active on 3-ketosteroids containing a short C17-chain or devoid of this chain. C-4,5-hydrogenated 3-ketosteroids are substrates, only if they are of the 5alpha-configuration) [Kreit 2019]
Subunits in Gordonia neofelifaecis: x * 57000, recombinant KstD3, SDS-PAGE [Kreit 2019]
Cloning in Gordonia neofelifaecis: gene kstD3, cloning and expression as a soluble protein in Escherichia coli [Kreit 2019]
Names used in Gordonia neofelifaecis: 3-ketosteroid delta1-dehydrogenase [Kreit 2019]; KstD [Kreit 2019]; Rv3537 [Kreit 2019]

Protein in Mycolicibacterium neoaurum DSM 1381: A0A2P1IUZ5 [Zhang 2019]; A0A2P1IUY8, A0A2P1IUZ1, A0A2P1IUZ5 [Zhang 2018]
Natural substrates and products in Mycolicibacterium neoaurum DSM 1381: 4-androstene-3,17-dione + acceptor -> 1,4-androstadiene-3,17-dione + reduced acceptor [Zhang 2019, Zhang 2018]; a 3-oxosteroid + acceptor -> a 3-oxo-delta1-steroid + reduced acceptor [Zhang 2019]
Substrates and products in Mycolicibacterium neoaurum DSM 1381: 11beta,17alpha,21-trihydroxypregn-4-ene-3,20-dione + acceptor -> 1,4-pregnene-17alpha,21-diol-3,11,20-trione + reduced acceptor (hydrocortisone) [Zhang 2019]; 11beta,17alpha,21-trihydroxypregn-4-ene-3,20-dione acetate + acceptor -> 1,4-pregnene-17alpha,21-diol-3,11,20-trione acetate + reduced acceptor (hydrocortisone acetate) [Zhang 2019]; enzyme KstD2 displays a high activity on a range of substrates, including 17alpha-hydroxypregn-4-ene-3,20-dione (17alpha-OH-P), androsta-4,9(11)-diene-3,17-dione (NSC 44826), and 4-androstene-3,17-dione (AD), substrate activity and kinetics, overview [Zhang 2019]; 22-hydroxy-23, 24-bisnorchola-4-en-3-one + 2,6-dichlorophenol-indophenol -> ? + reduced 2,6-dichlorophenol-indophenol [Zhang 2018]; 4-androstene-3,17-dione + 2,6-dichlorophenol-indophenol -> 1,4-androstadiene-3,17-dione + reduced 2,6-dichlorophenol-indophenol [Zhang 2018]; 9alpha-hydroxy-4-androstene-3,17-dione + 2,6-dichlorophenol-indophenol -> 9alpha-hydroxy-1,4-androstadiene 3,17-dione + reduced 2,6-dichlorophenol-indophenol [Zhang 2018]; among the three KstD isozymes, KstD2 shows the highest enzymatic activity when expressed heterogeneously, and KstD1 performs poorly, especially in Escherichia coli. For isozyme KstD3, the KstD enzyme activities are hardly detected in either host, Escherichia coli or Bacillus subtilis [Zhang 2018]

Protein in Rhodococcus opacus: studied in [Atrat 1980, Groh 1979, Atrat 1981, Hörhold 1976, Lestrovaja 1978, Hörhold 1979, Hörhold 1980]
Substrates and products in Rhodococcus opacus: 4-androstene-3,17-dione + acceptor <=> 1,4-androstene-3,17-dione + reduced acceptor [Groh 1979]; no electron acceptor: NAD+, NADP+ [Groh 1979]; acceptor: phenazine methosulfate [Lestrovaja 1978]; acceptor: quinones [Lestrovaja 1978]
Cofactors in Rhodococcus opacus: FAD (flavoenzyme) [Lestrovaja 1978]
Inhibitors (-) in Rhodococcus opacus: Acriflavin [Lestrovaja 1978]
KM in Rhodococcus opacus: 0.000075 mM for FAD [Lestrovaja 1978]
Stability in Rhodococcus opacus: immobilized enzyme, adsorption on DEAE cellulose, half-life: 13-15 days [Atrat 1981]
Organism in Rhodococcus opacus: inducible [Hörhold 1979, Hörhold 1980]

Protein in Rhodococcus rhodochrous: studied in [Fujii 1999, Morii 1998]
Substrates and products in Rhodococcus rhodochrous: 4-androstene-3,17-dione + phenazine methosulfate <=> 1,4-androstadiene-3,17-dione + reduced phenazine methosulfate [Morii 1998]
Cofactors in Rhodococcus rhodochrous: flavin (absorption maxima at 276, 362, 458 nm) [Morii 1998]
Inhibitors (-) in Rhodococcus rhodochrous: Tetranitromethane (modifies Y-116) [Fujii 1999]
KM in Rhodococcus rhodochrous: 0.045 mM for 4-androstene-3,17-dione [Morii 1998]
Localisation in Rhodococcus rhodochrous: membrane (partly, recombinant protein in Escherichia coli) [Morii 1998]
Molecular weight in Rhodococcus rhodochrous: 55000 Da (SDS-PAGE, recombinant protein, expression in Escherichia coli) [Morii 1998]
Cloning in Rhodococcus rhodochrous: site directed mutagenesis of steroid binding site, Y-121 involved in catalytic function, Y-116, Y-104 involved in substrate binding [Fujii 1999]; expression in Escherichia coli [Morii 1998]
Purification in Rhodococcus rhodochrous: recombinant protein expressed in Escherichia coli [Morii 1998]

References:
[Atrat 1980] Atrat, P.; Deppmeyer, V.; Hörhold, C. Efficient purification of a microbial steroid-1-dehydrogenase by electrophoretic desorption from the affinity matrix on a preparative scale (1980), J. Chromatogr., 189, 279-283.
[Groh 1979] Groh, H.; Komel, R.; Deppmeyer, V.; Atrat, P.; Hörhold, C. Steroid-transforming enzymes from microorganisms. XI. Reversibility of the dehydrogenation reaction of the steroid-1-dehydrogenase from Nocardia opaca (1979), Z. Allg. Mikrobiol., 19, 727-730.
[Levy 1959] Levy, H.R.; Talalay, P. Bacterial oxidation of steroids. II. Studies on the enzymatic mechanism of ring A dehydrogenation (1959), J. Biol. Chem., 234, 2014-2021.
[Atrat 1981] Atrat, P.; Groh, H. Steroid transformation with immobilized microorganisms. VI. The reverse reaction of steroid-1-dehydrogenases from different micoorganisms in immobilized state (1981), Z. Allg. Mikrobiol., 21, 3-6.
[Hörhold 1976] Hörhold, C.; Atrat, P.; Deppmeyer, V.; Gabert, A.; Flemming, C.; Schubert, K. Steroid-transforming enzymes from microorganisms. II. Purification of a 3-oxosteroid: (2,6-dichlorophenolindophenol) delta 1-oxidoreductase from Nocardia opaca by means of affinity chromatography (1976), Z. Allg. Mikrobiol., 16, 559-561.
[Lestrovaja 1978] Lestrovaja, N.N.; Dänhardt, S.; Hörhold, C. Steroid transforming enzymes from microorganisms. V. Purification of a 4-en-3-oxosteroid: (acceptor)-1-en-oxidoreductase from Nocardia opaca and characterization of the prosthetic group (1978), Z. Allg. Mikrobiol., 18, 189-196.
[Hörhold 1979] Hörhold, C.; Huller, E.; Rose, G. Steroid-transforming enzymes from microorganisms. XII. Induction characteristics of the 4-en-3-oxosteroid: (acceptor)-1-en-oxidoreductase in Nocardia opaca (1979), Z. Allg. Mikrobiol., 19, 731-739.
[Hörhold 1980] Hörhold, C.; Huller, E.; Rose, G. Steroid transforming enzymes in microorganisms. XIII. Relationship between steroid structure and induction of 4-ene-3-oxosteroid: (acceptor)-1-ene-oxidoreductase in Nocardia opaca (1980), Z. Allg. Mikrobiol., 20, 23-32.
[Fujii 1999] Fujii, C.; Morii, S.; Kadode, M.; Sawamoto, S.; Iwami, M.; Itagaki, E. Essential tyrosine residues in 3-ketosteroid-DELTA1-dehydrogenase from Rhodococcus rhodochrous (1999), J. Biochem., 126, 662-667.
[Morii 1998] Morii, S.; Fujii, C.; Miyoshi, T.; Iwami, M.; Itagaki, E. 3-Ketosteroid-DELTA1-dehydrogenase of Rhodococcus rhodochrous: sequencing of the genomic DNA and hyperexpression, purification, and characterization of the recombinant enzyme (1998), J. Biochem., 124, 1026-1032.
[Horinouchi 2003] Horinouchi, M.; Hayashi, T.; Yamamoto, T.; Kudo, T. A new bacterial steroid degradation gene cluster in Comamonas testosteroni TA441 which consists of aromatic-compound degradation genes for seco-steroids and 3-ketosteroid dehydrogenase genes (2003), Appl. Environ. Microbiol., 69, 4421-4430.
[van der Geize 2002] van der Geize, R.; Hessels, G.I.; Dijkhuizen, L. Molecular and functional characterization of the kstD2 gene of Rhodococcus erythropolis SQ1 encoding a second 3-ketosteroid DELTA(1)-dehydrogenase isoenzyme (2002), Microbiology, 148, 3285-3292.
[Adham 2003] Adham, N.Z.; El-Hady, A.A.; Naim, N. Biochemical studies on the microbial DELTA1-dehydrogenation of cortisol by Pseudomonas fluorescens (2003), Proc. Biochem., 38, 897-902.
[Brzostek 2005] Brzostek, A.; Sliwinski, T.; Rumijowska-Galewicz, A.; Korycka-Machala, M.; Dziadek, J. Identification and targeted disruption of the gene encoding the main 3-ketosteroid dehydrogenase in Mycobacterium smegmatis (2005), Microbiology, 151, 2393-2402.
[Knol 2008] Knol, J.; Bodewits, K.; Hessels, G.I.; Dijkhuizen, L.; van der Geize, R. 3-Keto-5alpha-steroid DELTA(1)-dehydrogenase from Rhodococcus erythropolis SQ1 and its orthologue in Mycobacterium tuberculosis H37Rv are highly specific enzymes that function in cholesterol catabolism (2008), Biochem. J., 410, 339-346.
[Rohman 2012] Rohman, A.; van Oosterwijk, N.; Dijkstra, B.W. Purification, crystallization and preliminary X-ray crystallographic analysis of 3-ketosteroid DELTA1-dehydrogenase from Rhodococcus erythropolis SQ1 (2012), Acta Crystallogr. Sect. F, 68, 551-556.
[Chen 2012] Chen, M.M.; Wang, F.Q.; Lin, L.C.; Yao, K.; Wei, D.Z. Characterization and application of fusidane antibiotic biosynethsis enzyme 3-ketosteroid-DELTA1-dehydrogenase in steroid transformation (2012), Appl. Microbiol. Biotechnol., 96, 133-142.
[Brzezinska 2013] Brzezinska, M.; Szulc, I.; Brzostek, A.; Klink, M.; Kielbik, M.; Sulowska, Z.; Pawelczyk, J.; Dziadek, J. The role of 3-ketosteroid 1(2)-dehydrogenase in the pathogenicity of Mycobacterium tuberculosis (2013), BMC Microbiol., 13, 43.
[Rohman 2013] Rohman, A.; van Oosterwijk, N.; Thunnissen, A.M.; Dijkstra, B.W. Crystal structure and site-directed mutagenesis of 3-ketosteroid Delta1-dehydrogenase from Rhodococcus erythropolis SQ1 explain its catalytic mechanism (2013), J. Biol. Chem., 288, 35559-35568 .
[Guevara 2017] Guevara, G.; Fernandez de Las Heras, L.; Perera, J.; Navarro Llorens, J.M. Functional differentiation of 3-ketosteroid Delta(1)-dehydrogenase isozymes in Rhodococcus ruber strain Chol-4 (2017), Microb. Cell Fact., 16, 42 .
[Zhang 2019] Zhang, R.; Xu, X.; Cao, H.; Yuan, C.; Yuminaga, Y.; Zhao, S.; Shi, J.; Zhang, B. Purification, characterization, and application of a high activity 3-ketosteroid-DELTA1-dehydrogenase from Mycobacterium neoaurum DSM 1381 (2019), Appl. Microbiol. Biotechnol., 103, 6605-6616 .
[Kreit 2019] Kreit, J. Aerobic catabolism of sterols by microorganisms key enzymes that open the 3-ketosteroid nucleus (2019), FEMS Microbiol. Lett., 366, fnz173 .
[Zhang 2018] Zhang, R.; Liu, X.; Wang, Y.; Han, Y.; Sun, J.; Shi, J.; Zhang, B. Identification, function, and application of 3-ketosteroid DELTA1-dehydrogenase isozymes in Mycobacterium neoaurum DSM 1381 for the production of steroidic synthons (2018), Microb. Cell Fact., 17, 77 .